MBD1 (Homo sapiens): relations recorded in Comparative Toxicogenomics Database
Pathway Commons computed the links between genes from records about chemicals. Many just mean that two genes share a chemical or a treatment in the cited papers.

MBD1 has its state changed by OGA.
MBD1 is affected by 17beta-estradiol [PMID 22952798]; 5-aza-2'-deoxycytidine [PMID 19329758]; Aflatoxin B2 alpha [PMID 30157460]; Aroclor 1254 [PMID 16934159]; Copper [PMID 20971185]; FR900359 [PMID 37730182]; N(alpha)-methyl-L-tryptophan [PMID 31054353]; Selenium [PMID 19244175]; Vitamin E [PMID 19244175]; acrolein [PMID 32699268]; aflatoxin B1 [PMID 27153756, 30157460]; alpha-pinene [PMID 32699268]; aristolochic acid A [PMID 33212167]; bortezomib [PMID 20977926]; butanal [PMID 26079696]; caffeine [PMID 35688186]; copper(II) sulfate [PMID 19549813]; coumarin [PMID 35688186]; cyclosporin A [PMID 20106945]; enzyme inhibitor [PMID 23301498]; gallic acid [PMID 34408198]; methotrexate [PMID 24449571]; methyl methanesulfonate [PMID 23649840]; ozone [PMID 32699268]; sodium arsenite [PMID 19822182, 22952798].
MBD1 is affected by urethane [PMID 28818685]; valproic acid [PMID 28001369, 29154799]; volatile organic compound [PMID 32699268].